Organism: Campylobacter jejuni subsp. doylei (strain ATCC BAA-1458 / RM4099 / 269.97)

Member: Fructose-1,6-bisphosphatase class 1, gene fbp (JJD26997_0990), UniProt A7H3L9, EC 3.1.3.11
  beta-D-fructose 1,6-bisphosphate + H2O = beta-D-fructose 6-phosphate + phosphate [RHEA:11064]
  Cofactors: Mg(2+)
  Location: Cytoplasm
  Evidence for the pathway: by sequence model
Member: Phosphoenolpyruvate carboxykinase (ATP), gene pckA (JJD26997_0882), UniProt A7H3B9, EC 4.1.1.49
  oxaloacetate + ATP = phosphoenolpyruvate + ADP + CO2 [RHEA:18617]
  Cofactors: Mn(2+)
  Location: Cytoplasm
  Evidence for the pathway: by sequence model
Member: Glucose-6-phosphate isomerase, gene pgi (JJD26997_1267), UniProt A7H491, EC 5.3.1.9
  alpha-D-glucose 6-phosphate = beta-D-fructose 6-phosphate [RHEA:11816]
  Location: Cytoplasm
  Evidence for the pathway: by sequence model
Member: Triosephosphate isomerase, gene tpiA (JJD26997_1735), UniProt A7H5C4, EC 5.3.1.1
  D-glyceraldehyde 3-phosphate = dihydroxyacetone phosphate [RHEA:18585]
  Location: Cytoplasm
  Evidence for the pathway: by sequence model

Pathway: gluconeogenesis (carbohydrate biosynthesis) in Campylobacter jejuni subsp. doylei (strain ATCC BAA-1458 / RM4099 / 269.97).
